UMP biosynthesis via de novo pathway in Streptococcus pneumoniae serotype 19F (strain G54)

Class: Pyrimidine metabolism

Sub-pathway: (S)-dihydroorotate from bicarbonate
Step 1 of 3: Carbamoyl phosphate synthase large chain, gene carB (SPG_1169), UniProt B5E512, EC 6.3.4.16, 6.3.5.5
  hydrogencarbonate + L-glutamine + 2 ATP + H2O = carbamoyl phosphate + L-glutamate + 2 ADP + phosphate + 2 H(+) [RHEA:18633]
  hydrogencarbonate + NH4(+) + 2 ATP = carbamoyl phosphate + 2 ADP + phosphate + 2 H(+) [RHEA:18029]
  Cofactors: Mg(2+), Mn(2+)
  Function: Large subunit of the glutamine-dependent carbamoyl phosphate synthetase (CPSase). CPSase catalyzes the formation of carbamoyl phosphate from the ammonia moiety of glutamine, carbonate, and phosphate donated by ATP, constituting the first step of 2 biosynthetic pathways, one leading to arginine and/or urea and the other to pyrimidine nucleotides. The large subunit (synthetase) binds the substrates ammonia (free or transferred from glutamine from the small subunit), hydrogencarbonate and ATP and carries out an ATP-coupled ligase reaction, activating hydrogencarbonate by forming carboxy phosphate which reacts with ammonia to form carbamoyl phosphate.
  Evidence for the pathway: by sequence model
Step 2 of 3: Aspartate carbamoyltransferase catalytic subunit, gene pyrB (SPG_1171), UniProt B5E514, EC 2.1.3.2
  carbamoyl phosphate + L-aspartate = N-carbamoyl-L-aspartate + phosphate + H(+) [RHEA:20013]
  Evidence for the pathway: by sequence model

Sub-pathway: UMP from orotate
Step 1 of 2: Orotate phosphoribosyltransferase, gene pyrE (SPG_0632), UniProt B5E302, EC 2.4.2.10
  orotidine 5'-phosphate + diphosphate = orotate + 5-phospho-alpha-D-ribose 1-diphosphate [RHEA:10380]
  Cofactors: Mg(2+)
  Function: Catalyzes the transfer of a ribosyl phosphate group from 5-phosphoribose 1-diphosphate to orotate, leading to the formation of orotidine monophosphate (OMP).
Step 2 of 2: Orotidine 5'-phosphate decarboxylase, gene pyrF (SPG_0631), UniProt B5E301, EC 4.1.1.23
  orotidine 5'-phosphate + H(+) = UMP + CO2 [RHEA:11596]
  Function: Catalyzes the decarboxylation of orotidine 5'-monophosphate (OMP) to uridine 5'-monophosphate (UMP).
  Evidence for the pathway: by sequence model
